Possible Homo sapiens genes, matched automatically to the figure's text: EHMT2, RCBTB1, EHMT1, GOLGA6A, H1-0, H1-1, H1-2, H1-3, H1-4, H1-5, H1-6, H1-7, H1-8, H1-10, H2AB1, H2AJ, H2AZ2, H2AX, MACROH2A1, MACROH2A2, H2AZ1, H2AC1, H2AC6, H2AC7, H2AC12, H2AC14, H2AC21, H2AC20, H2AC25, H2BC1, H2BC3, H2BC5, H2BC9, H2BC11, H2BC12, H2BC13, H2BC14, H2BC15, H2BC17, H2BC18, H2BC19P, H2BC20P, H2BC21, H2BC26, H2BC12L, H2BW2, H2BW1, H3-4, H3-5, H4C7, TP53, TP63, TP73, PLK1, CASP1, CUX1, CYTIP, CRTAP

Caption: KMT inhibitors. (a) UNC0642: an example of methylation inhibition by competitive blocking of the G9a binding pocket, (b) G9a and GLP-affected pathways: H3K9 di-methylation inhibits caspase 1 expression; G9a demethylates p53, inhibits its activity, and enhances the expression of polo-like kinase 1 (PLK1), which is implicated in cell proliferation and epithelial–mesenchymal transition (EMT). Red arrows—up arrow is an indicative of upregulation, down arrow is an indicative of downregulation, and blunt arrow is an indicative of impairment
Paper: A Review of Advanced Cutaneous Melanoma Therapies and Their Mechanisms, from Immunotherapies to Lysine Histone Methyl Transferase Inhibitors. Renato Santos de Oliveira Filho, et al. Cancers (Basel). 2023 Dec;15(24). PMC10741407, F5
Pathway figure: KMT inhibitors
